A compound

[Properties]
- Formula: C2H2O2
- Exact mass: 58.0055
- Mol weight: 58.04

[Reactions]
- this compound + H2O + Oxygen <=> Glyoxylate + Hydrogen peroxide (R11351, EC 1.2.3.15)

The compound described above: Glyoxal
KEGG compound C14448
Also called: Oxalaldehyde; 1,2-Ethanedione

[Cross-references]
- CAS: 107-22-2
- PubChem: 17395448
- PDB-CCD: GXT[PDBj]
- NIKKAJI: J5.155A
